Pathway: S-adenosylmethioninamine biosynthesis
Organism: Saccharolobus solfataricus (strain ATCC 35092 / DSM 1617 / JCM 11322 / P2) (Sulfolobus solfataricus)

Class: Amine and polyamine biosynthesis

Sub-pathway: S-adenosylmethioninamine from S-adenosyl-L-methionine
Step 1 of 1: S-adenosylmethionine decarboxylase proenzyme, gene speH (SSO0585), UniProt Q9UWY8, EC 4.1.1.50
  S-adenosyl-L-methionine + H(+) = S-adenosyl 3-(methylsulfanyl)propylamine + CO2 [RHEA:15981] PMID:1649051, PMID:18650422
  Cofactors: pyruvate
  Regulation: Competitively inhibited by methylglyoxal bis-guanylhydrazone. Irreversibly inhibited by NaBH(4) in vitro.
  Function: Catalyzes the decarboxylation of S-adenosylmethionine to S-adenosylmethioninamine (dcAdoMet), the propylamine donor required for the synthesis of the polyamines spermine and spermidine from the diamine putrescine. Has no arginine decarboxylase (ArgDC) activity.
